MNXR131281: sedoheptulokinase

Reaction: Aldehydo-D-altrose (MNXM1102132) + ATP (MNXM3) = D-Altrose 6-phosphate (MNXM167544) + ADP (MNXM40333)
Not balanced or not checked.
EC numbers: 2.7.1.14 (sedoheptulokinase); 2.7.1.55 (allose kinase)

The same reaction in each source database:
- SABIO-RK 12388: ATP + D-Altrose = ADP + D-Altrose 6-phosphate
